tRNA aminoacylation (SEED subsystem)

Functional roles, each with the reactions it catalyses.

Glutamyl-tRNA synthetase (EC 6.1.1.17)
  ATP + L-Glutamate + tRNA-Glu <=> PPi + AMP + H+ + L-Glutamyl-tRNA-Glu (rxn06937)
  (nothing) <=> Protein biosynthesis (rxn13782)
Alanyl-tRNA synthetase (EC 6.1.1.7)
  (nothing) <=> Protein biosynthesis (rxn13782)
Arginyl-tRNA synthetase (EC 6.1.1.19)
  (nothing) <=> Protein biosynthesis (rxn13782)
Asparaginyl-tRNA synthetase (EC 6.1.1.22)
  (nothing) <=> Protein biosynthesis (rxn13782)
Aspartyl-tRNA synthetase (EC 6.1.1.12)
  (nothing) <=> Protein biosynthesis (rxn13782)
Cysteinyl-tRNA synthetase (EC 6.1.1.16)
  (nothing) <=> Protein biosynthesis (rxn13782)
Glycyl-tRNA synthetase alpha chain (EC 6.1.1.14)
  (nothing) <=> Protein biosynthesis (rxn13782)
Glycyl-tRNA synthetase beta chain (EC 6.1.1.14)
  (nothing) <=> Protein biosynthesis (rxn13782)
Histidyl-tRNA synthetase (EC 6.1.1.21)
  (nothing) <=> Protein biosynthesis (rxn13782)
Isoleucyl-tRNA synthetase (EC 6.1.1.5)
  (nothing) <=> Protein biosynthesis (rxn13782)
Leucyl-tRNA synthetase (EC 6.1.1.4)
  (nothing) <=> Protein biosynthesis (rxn13782)
Lysyl-tRNA synthetase (class II) (EC 6.1.1.6)
  (nothing) <=> Protein biosynthesis (rxn13782)
Methionyl-tRNA synthetase (EC 6.1.1.10)
  (nothing) <=> Protein biosynthesis (rxn13782)
Phenylalanyl-tRNA synthetase alpha chain (EC 6.1.1.20)
  (nothing) <=> Protein biosynthesis (rxn13782)
Phenylalanyl-tRNA synthetase beta chain (EC 6.1.1.20)
  (nothing) <=> Protein biosynthesis (rxn13782)
Prolyl-tRNA synthetase (EC 6.1.1.15)
  (nothing) <=> Protein biosynthesis (rxn13782)
Seryl-tRNA synthetase (EC 6.1.1.11)
  (nothing) <=> Protein biosynthesis (rxn13782)
Threonyl-tRNA synthetase (EC 6.1.1.3)
  (nothing) <=> Protein biosynthesis (rxn13782)
Tryptophanyl-tRNA synthetase (EC 6.1.1.2)
  (nothing) <=> Protein biosynthesis (rxn13782)
Tyrosyl-tRNA synthetase (EC 6.1.1.1)
  (nothing) <=> Protein biosynthesis (rxn13782)
Valyl-tRNA synthetase (EC 6.1.1.9)
  (nothing) <=> Protein biosynthesis (rxn13782)

Class: Protein Metabolism > Protein biosynthesis